Regulon: IlvY regulon
Organism: Shewanella oneidensis MR-1
Source: RegPrecise 3
Regulator type: Transcription factor
Regulation mode: activator (repressor)
Size: 2 genes in 2 operons
Method: comparative genomics reconstruction; positions are relative to the first gene's start codon
Biological process: Branched-chain amino acid biosynthesis
Effector: Acetohydroxybutyrate; 2-Acetolactate
Regulator family: LysR
Regulator locus tag: SO_4350
Regulog: IlvY - Shewanellaceae

Regulated operons:
Operon ilvC
  Sites: ATTGCAAAAAACGCAAT at -147 (score 5.1); ATATCATTTTAAGCAAC at -116 (score 4.8)
  ilvC (SO_4349): Ketol-acid reductoisomerase (EC 1.1.1.86)
Operon ilvY
  Sites: GTTGCTTAAAATGATAT at -97 (score 4.8); ATTGCGTTTTTTGCAAT at -66 (score 5.1)
  ilvY (SO_4350): HTH-type transcriptional regulator IlvY
